withanone
Homo sapiens, Comparative Toxicogenomics Database, MeSH C560597

Withanone results in increased expression of mRNA:
- CDKN1A, TP53 (PMID 22973447)

Withanone results in increased expression of protein:
- NFE2L2 (PMID 21573189)

Interactions in context:
- withanone inhibits the reaction [TPX2 protein binds to AURKA protein] (PMID 22303466)
- withanone binds to and results in decreased activity of BIRC5 protein (PMID 23994265)
- withanone inhibits the reaction [methoxyacetic acid results in increased expression of CDKN1A protein] (PMID 21573189)
- withanone results in increased expression of and affects the localization of and results in increased activity of CDKN1A protein (PMID 22973447)
- withanone inhibits the reaction [methoxyacetic acid results in increased expression of CDKN2A protein] (PMID 21573189)
- [withanone co-treated with withaferin A] results in decreased expression of EZR protein (PMID 25236891)
- withanone inhibits the reaction [Scopolamine results in decreased expression of GAP43 protein] (PMID 22096544)
- withanone binds to and results in decreased activity of HNRNPK protein (PMID 25236891)
- [withanone co-treated with withaferin A] results in decreased expression of HNRNPK protein (PMID 25236891)
- [withanone co-treated with withaferin A] results in decreased expression of HSPA9 protein (PMID 25236891)
- withanone inhibits the reaction [HSPA9 protein binds to TP53 protein] (PMID 22155302)
- [withanone inhibits the reaction [HSPA9 protein binds to TP53 protein]] which affects the localization of and results in increased activity of TP53 protein (PMID 22155302)
- withanone inhibits the reaction [Scopolamine results in decreased expression of MAP2 protein] (PMID 22096544)
- [withanone co-treated with withaferin A] results in decreased expression of MAPK1 protein (PMID 25236891)
- [withanone co-treated with withaferin A] results in decreased expression of MAPK3 protein (PMID 25236891)
- [withanone co-treated with withaferin A] results in decreased expression of MMP2 protein (PMID 25236891)
- withanone inhibits the reaction [Scopolamine results in decreased expression of NEFH protein] (PMID 22096544)
- withanone inhibits the reaction [Hydrogen Peroxide results in decreased expression of NFE2L2 protein] (PMID 21573189)
- withanone inhibits the reaction [methoxyacetic acid results in decreased expression of NFE2L2 protein] (PMID 21573189)
- withanone inhibits the reaction [methoxyacetic acid results in increased phosphorylation of RB1 protein] (PMID 21573189)
- withanone inhibits the reaction [methoxyacetic acid results in increased expression of TP53 protein] (PMID 21573189)
- [withanone co-treated with withaferin A] results in decreased secretion of VEGFA protein (PMID 25236891)

Effects on cell and tissue processes:
- [withanone co-treated with withaferin A] results in increased negative regulation of blood vessel endothelial cell migration, in Human Umbilical Vein Endothelial Cells (PMID 25236891)
- [withanone co-treated with withaferin A] results in increased negative regulation of cell migration, in Cell Line, Tumor (PMID 25236891)
- [withanone co-treated with withaferin A] results in increased negative regulation of cell population proliferation, in Cell Line, Tumor (PMID 25236891)
- withanone results in increased negative regulation of cell population proliferation, in Cell Line, Tumor (PMID 22973447)
- withanone inhibits the reaction [methoxyacetic acid results in increased negative regulation of mitotic cell cycle], in Fibroblasts, Cell Line (PMID 21573189)
- withanone results in increased positive regulation of cell death, in Cell Line, Tumor (PMID 22973447)
- withanone inhibits the reaction [methoxyacetic acid results in increased positive regulation of cellular senescence], in Fibroblasts, Cell Line (PMID 21573189)
- withanone inhibits the reaction [Scopolamine results in increased positive regulation of neuron apoptotic process], in Neurons, Cell Line (PMID 22096544)
- withanone inhibits the reaction [[methoxyacetic acid results in increased abundance of Reactive Oxygen Species] which affects regulation of mitochondrial membrane potential], in Fibroblasts, Cell Line (PMID 21573189)
- withanone affects regulation of mitotic spindle assembly, in MCF-7 Cells (PMID 22303466)
